Reaction: L-alanine + indole-3-pyruvate = pyruvate + L-tryptophan
Mass and charge balanced.
Compounds:
- L-alanine (MNXM1105732; chebi:57972), C3H7NO2, charge 0, SMILES C[C@H]([NH3+])C(=O)[O-]
- indole-3-pyruvate (MNXM315; chebi:17640), C11H8NO3, charge -1, SMILES O=C([O-])C(=O)CC1=CNC2=C1C=CC=C2
- pyruvate (MNXM23; chebi:15361), C3H3O3, charge -1, SMILES CC(=O)C(=O)[O-]
- L-tryptophan (MNXM741553; chebi:57912), C11H12N2O2, charge 0, SMILES [NH3+][C@@H](CC1=CNC2=C1C=CC=C2)C(=O)[O-]

The same reaction in each source database:
- KEGG: L-Tryptophan + Pyruvate <=> Indolepyruvate + L-Alanine
- MetaCyc: L-tryptophan + pyruvate <=> (indol-3-yl)pyruvate + L-alanine
- Rhea: L-tryptophan + pyruvate = indole-3-pyruvate + L-alanine
- ModelSEED: Pyruvate + L-Tryptophan = L-Alanine + Indolepyruvate

Names: L-tryptophan:pyruvate aminotransferase; RXN-10139.c; L-tryptophan--pyruvate aminotransferase
EC numbers: 2.6.1.-; 2.6.1.99 (L-tryptophan--pyruvate aminotransferase)
Source identifiers: KEGG R10180, MetaCyc RXN-10139, Rhea 27586, ModelSEED rxn20881
MetaNetX MNXR113546
